Data on one enzyme class from the literature (BRENDA) (part 17 of 22)

Post-translational modification:
- no glycosyl groups on the protein; Homo sapiens [Tamura 1996]
- proteolytic modification (sequence contains a putative very short mitochondria-targeting siglal peptide); Euglena gracilis [Tamaki 2015]
- side-chain modification (enhanced TrxR1/thioredoxin palmitoylation occurs in parallel with a decrease in their activities. Palmitoylated TrxR1/thioredoxin is mainly generated by autoacylation); Homo sapiens [Qin 2015]

Variants:
- His-tagged transcript specific mutants, varied N-terminus, 1 null-mutant; Drosophila melanogaster [Missirlis 2002]
- When the C-terminus of DmTR is changed from a carboxylate to either a thiocarboxylate or a hydroxamic acid, the result is a mutant enzyme with an about 1.7fold increase in activity with thioredoxin. Alanine insertion mutants (DmTR-SCACS and DmTR-SCAACS) show activity with thioredoxin that is greatly reduced compared to that of wild-type DmTR. Increasing the ring size of the Cys-Cys dyad results in a 150-300fold loss in kcat, while the Km is affected little. The 5,5'-dithiobis(2-nitrobenzoic acid) reductase activity of DmTR is also increased when the negative charge at the C-terminus is either neutralized by converting the carboxylate to a neutral hydroxamic acid or modulated by conversion to a thiocarboxylate. Similar to the Sec-containing mammalian enzyme, the truncated DmTR mutant also shows very high 5,5'-dithiobis(2-nitrobenzoic acid) reductase activity, as do the alanine insertion mutants; Drosophila melanogaster [Eckenroth 2007b]
- expression as a truncated form without both the plastid-targetingpeptide and Trx domain; Euglena gracilis [Tamaki 2015]
- mutation of gene ypdA by replacing the ORF with a kanamycin cassette through homologous recombination in an SH1000 strain corrected for BSH production, and construction of the complement strain by replacing the kanamycin cassette with the native ypdA gene, phenotypes, overview. No obvious growth defect of the mutant vs. the parent or the complemented mutant in TSB is detected. Fitness defects might be masked by other metabolic pathways in rich media that neutralize the effect of stress. Accordingly, the fitness of the ypdA mutant is evaluated by a competition assay which has been shown to be useful for teasing out subtle fitness defects between closely related strains. Despite identical growth kinetics of the mutant vs. the parent in complex media such as TSB and CDM, overnight competition assays reveal that the wild-type strain out-competes the ypdA mutant in competitive growth in CDM, while the competitive index does not change in TSB media. These results suggest that while the ypdA mutation has a limited effect on growth in complex media in vitro, the mutant exhibits a fitness defect vs. the wild-type when grown competitively in chemically defined medium. Cells overexpressing YpdA are able to survive better than cells with just the empty vector, and this difference in survival is abolished when oxidative burst of PMNs is blocked by DPI; Staphylococcus aureus [Mikheyeva 2019]
- the mutant in the which Sec and Cys residues are switched (TR-GUCG), shows activity similar to that of the Sec489Cys mutant (TR-GCCG). Replacement of the Cys-Sec dyad with a Sec-Sec dyad (TR-GUUG) results in a mutant enzyme with very low catalytic activity. Even if the kcat values are normalized for selenium content, the TR-GUCG and TR-GUUG mutants have catalytic activity 90fold and 185fold lower, respectively, than that of the wild-type enzyme. The mutants in which alanine residues are inserted to increase the ring size (TR-GCAUG and TR-GCAAUG) show only a modest decrease in catalytic activity, 6fold and 4fold, respectively; Mus musculus [Eckenroth 2007b]
- the truncated mutant enzyme (missing residues CUG from the C-terminus) so that Gly521 is the C-terminal amino acid shows no activity with thioredoxin disulfide + NADPH; Mus musculus [Eckenroth 2007a]
- thioredoxin is cut off the native fusion protein thioredoxin-thioredoxin reductase resulting in enhanced activity; Mycobacterium leprae [Wang 1998]
- transposon mutagenesis; Escherichia coli [Russel 1985]
- truncated enzyme (missing residues CCS from the C-terminus) so that Ser488 is the C-terminal amino acid shows no activity with thioredoxin disulfide + NADPH; Drosophila melanogaster [Eckenroth 2007a]
- truncated enzyme mutant without catalytic active C-terminus; Rattus norvegicus [Zhong 2000]
- trxB gene is combined to chimeric enzyme NT-TrR by exchanging the N-terminus of Escherichia coli with the N-terminus of Salmonella typhimurium AhpF gene protein, which encodes a protein with about 35% homology in the N-terminal region, 2 other mutants are constructed in the same way but with double mutation C129S/C132S and C342S/C345S, the first in the Escherichia coli part and the latter in the Salmonella part of the chimeric protein, activity corressponding to organism wild-type giving the N-terminal part, except for C342S/C345S chimeric mutant who has no activity; Escherichia coli [Reynolds 2000]
- where insertion of alanine between the redox-active Cys residues of the C-terminal redox center has very little effect on DTNB reductase activity; Caenorhabditis elegans [Eckenroth 2007b]
- A164G/R183F (the mutant shows reduced activity but is still able to dimerize though with an increase in intermediary forms); Arabidopsis thaliana [Perez-Ruiz 2009b]
- A164G/V182E (the mutant shows increased activity compared to the wild type enzyme); Arabidopsis thaliana [Perez-Ruiz 2009b]
- A164G/V182E/R183F (the mutant shows reduced activity compared to the wild type enzyme but is still able to dimerize though with an increase in intermediary forms); Arabidopsis thaliana [Perez-Ruiz 2009b]
- C135S (exchange of 1 cysteine in the active center disulfide, 1 cysteine at position 138 is remaining); Escherichia coli [Veine 1998]
- C135S (fluorescence spectroscopic investigation of the interaction with the flavin group); Escherichia coli [Veine 1998]
- C135S/C32S (via the active disulfide centers a subunit complex of tightly bound enzyme, C135 and C138, and thioredoxin, C32 and C35, is formed, exchange of one cysteine for one serine in each protein by site-directed mutagenesis, conformation analysis); Escherichia coli [Wang 1996]
- C135S/C35S (fluorescence spectroscopic investigation of the interaction with the flavin group); Escherichia coli [Veine 1998]
- C136S (site-directed mutagenesis, reduced activity); Escherichia coli [Prongay 1989]
- C138S; Escherichia coli [Van den Berg 2001]
- C138S (exchange of 1 cysteine in the active center disulfide, 1 cysteine at position 135 is remaining, very low activity); Escherichia coli [Veine 1998]
- C138S (fluorescence spectroscopic investigation of the interaction with the flavin group); Escherichia coli [Veine 1998]
- C138S/C35S (fluorescence spectroscopic investigation of the interaction with the flavin group); Escherichia coli [Veine 1998]
- C139S (site-directed mutagenesis, reduced activity); Escherichia coli [Prongay 1989]
- C140S (no activity with substrate CHLI-1 ATPase); Arabidopsis thaliana [Perez-Ruiz 2014]
- C142A (mutant shows reduced reductase activity compared to the wild type enzyme); Acidithiobacillus ferrooxidans [Wang 2009]
- C142S (mutant shows reduced reductase activity compared to the wild type enzyme); Acidithiobacillus ferrooxidans [Wang 2009]
- C145A (mutant shows reduced reductase activity compared to the wild type enzyme); Acidithiobacillus ferrooxidans [Wang 2009]
- C145S (active site cysteine residue. Kinetic data); Hordeum vulgare subsp. vulgare [Kirkensgaard 2014]
- C145S (mutant shows reduced reductase activity compared to the wild type enzyme); Acidithiobacillus ferrooxidans [Wang 2009]
- C146S (no activity against insulin disulfide, no DTNB-reducing activity); Pyrococcus furiosus [Kashima 2003]
- C147A (in the active site of the C147A mutant, which exhibits a marginal NADH oxidase activity, the FAD is canonically bound to the enzyme); Saccharolobus solfataricus [Ruggiero 2009]
- C147A (significantly reduced activity, decrease in FAD content); Saccharolobus solfataricus [Ruocco 2004]
- C147A (the mutant exhibits a marginal NADH oxidase activity with FAD canonically bound to the enzyme); Saccharolobus solfataricus [Ruggiero 2009]
- C148S (residue Cys148 probably performs an initial nucleophilic attack on the active site disulfide in thioredoxin disulfide. Kinetic data); Hordeum vulgare subsp. vulgare [Kirkensgaard 2014]
- C32S (exchange of 1 cysteine in the active center disulfide, 1 cysteine at position 35 is remaining, low activity); Escherichia coli [Veine 1998]
- C32S (fluorescence spectroscopic investigation of the interaction with the flavin group); Escherichia coli [Veine 1998]
- C35S (exchange of 1 cysteine in the active center disulfide, 1 cysteine at position 32 is remaining); Escherichia coli [Veine 1998]
- C35S (fluorescence spectroscopic investigation of the interaction with the flavin group); Escherichia coli [Veine 1998]
- C35S (strong activity as high as that of a wild type against insulin disulfide, 98% of residual activity. The activity of C35S against the reduction of DTNB was not decreased); Pyrococcus furiosus [Kashima 2003]
- C458S (inactive mutant of SCCS); Rattus norvegicus [Johansson 2006]
- C458S/C475T (inactive mutant of SCCS); Rattus norvegicus [Johansson 2006]
- C475T (inactive mutant of SCCS); Rattus norvegicus [Johansson 2006]
- C489S (mutant is incapable of reducing thioredoxin and can only be reduced to the 2-electron-state of enzyme); Drosophila melanogaster [Bauer 2003b]
- C489S/C490S (mutant is incapable of reducing thioredoxin and can only be reduced to the 2-electron-state of enzyme); Drosophila melanogaster [Bauer 2003b]
- C490S (mutant is incapable of reducing thioredoxin and can only be reduced to the 2-electron-state of enzyme); Drosophila melanogaster [Bauer 2003b]
- C535S (construction of a homodimer and heterodimer, the latter containing 1 mutant and 1 wild-type subunit, activity is reduced by 56 and 92%, respectively); Plasmodium falciparum [Krnajski 2000]
- C535S (site-directed mutagenesis, changed conformation); Escherichia coli [Wang 1996]
- C535S/C88A (double mutant, construction of a homodimer and a heterodimer, the latter containing 1 mutant and 1 wild-type subunit, activity is reduced by 89 and 95%, respectively); Plasmodium falciparum [Krnajski 2000]
- C53S (site-directed mutagenesis, no activity since the redox cycle system is abolished); Triticum aestivum [Serrato 2002]
- C57S (inactive mutant containing a redox-active [Fe4S4]3+/2+ center, can be reduced by dithionite); Synechocystis sp. [Walters 2005]
- C73S (recombinant, His-tagged); Homo sapiens [Gromer 2002]
- C87A (inactive mutant containing a redox-inactive [Fe4S4]2+ cluster); Synechocystis sp. [Walters 2005]
- C88A (construction of a homodimer and a heterodimer, the latter containing 1 mutant and 1 wild-type subunit, activity is reduced by 4 and 90%); Plasmodium falciparum [Krnajski 2000]
- C88A (site-directed mutagenesis, no activity); Plasmodium falciparum [Gilberger 1997]
- C88S (site-directed mutagenesis, no activity); Plasmodium falciparum [Gilberger 1997]
- C93A (site-directed mutagenesis, no activity); Plasmodium falciparum [Gilberger 1997]
- D146A (inactive); Saccharomyces cerevisiae [Oliveira 2010]
- Delta42-47 (FAD-domain mutant. Kinetic data); Hordeum vulgare subsp. vulgare [Kirkensgaard 2014]
- E469A (the mutant retains 28% of the wild type activity); Drosophila melanogaster [Huang 2008]
- E469Q (the mutant retains 35% of the wild type activity); Drosophila melanogaster [Huang 2008]
- E470A (the mutant retains 70% of the wild type activity); Drosophila melanogaster [Huang 2008]
- G10A (site-directed mutagenesis, the mutation completely abolishes cofactor binding activity as glycine 10 is the first glycine residue in a putative Rossman fold domain (GxGxxG), which is characteristic of cofactor binding enzymes and presumed to function in the reduction of oxidized bacillithiol disulfide (BSSB). The YpdA G10A protein is unable to consume NADPH or NADH. Carbohydrate metabolism is mostly down regulated in the mutant, reduced fitness of the ypdA mutant in the competitive fitness assays with the wild-type in chemical defined medium); Staphylococcus aureus [Mikheyeva 2019]
- G222D/A223G/G224E (NADPH-domain mutant. Kinetic data); Hordeum vulgare subsp. vulgare [Kirkensgaard 2014]
- G225R/G226D (NADPH-domain mutant. Kinetic data); Hordeum vulgare subsp. vulgare [Kirkensgaard 2014]
- G225R/G226D/P227V (NADPH-domain mutant. Kinetic data); Hordeum vulgare subsp. vulgare [Kirkensgaard 2014]
- H106F (catalytic activity drops considerably yet pH-profile does not reveal differences); Drosophila melanogaster [Jacob 2005]
- H106N (catalytic activity drops considerably yet pH-profile does not reveal differences); Drosophila melanogaster [Jacob 2005]
- H106Q (catalytic activity drops considerably yet pH-profile does not reveal differences); Drosophila melanogaster [Jacob 2005]
- H509A (site-directed mutagenesis, reduced activity); Plasmodium falciparum [Gilberger 1997]
- H509Q (site-directed mutagenesis, reduced activity); Plasmodium falciparum [Gilberger 1997]
- K137A (the mutation does not alter enzyme activity); Saccharomyces cerevisiae [Oliveira 2010]
- M43A (mutant in a loop of the FAD-binding domain, strongly affects the interaction with thioredoxin. Kinetic data); Hordeum vulgare subsp. vulgare [Kirkensgaard 2014]
- N139A (NADPH-domain mutant. Kinetic data); Hordeum vulgare subsp. vulgare [Kirkensgaard 2014]
- N45A/D46A (FAD-domain mutant. Kinetic data); Hordeum vulgare subsp. vulgare [Kirkensgaard 2014]
- R140A (NADPH-domain mutant. Kinetic data); Hordeum vulgare subsp. vulgare [Kirkensgaard 2014]
- SCCS (mutant with flanking serine residues introduced into the C-terminal tetrapeptide of the wild type enzyme, less than 0.5% activity of the wild type enzyme); Rattus norvegicus [Johansson 2006]
- Sec489C (pH-optimum shifts from pH 7.0 to 8.0); Mus musculus [Eckenroth 2007b]
- SeC498C (antisense technique, exchange in the catalytic active selenosulfide at the C-terminus, resulting in higher pH-optimum, 100fold lower turnover number, 10fold lower Km-value, no activity with H2O2); Rattus norvegicus [Zhong 2000]
- SeC498G (antisense technique, reduced activity); Rattus norvegicus [Zhong 2000]
- SeC498S (antisense technique, reduced activity); Rattus norvegicus [Zhong 2000]
- TR-GCCS (mutant with C-terminal sequence of GCCS); Caenorhabditis elegans [Lacey 2006]
- TR-SCCS (mutant with C-terminal sequence of SCCS); Caenorhabditis elegans [Lacey 2006]
- TrxR-16 (truncated form of TrxR missing the last 16 C-terminal amino acids, without thioredoxin-reducing activity); Homo sapiens [Urig 2006]
- TrxR-16 K29R (without thioredoxin-reducing activity); Homo sapiens [Urig 2006]
- TrxR-16 K29R/H108Y (without thioredoxin-reducing activity); Homo sapiens [Urig 2006]
- TrxR-16 K29R/H108Y/A119N/V478E (without thioredoxin-reducing activity); Homo sapiens [Urig 2006]
- U489C (barely detectable activity towards thioredoxin and hydrogen peroxide); Mus musculus [Eckenroth 2006]
- U498C (1.4fold higher GSSG-reducing activity compared to the TrxR-16 enzyme); Homo sapiens [Urig 2006]
- U498C (specific activity of 50% of wild-type enzyme); Rattus norvegicus [Lu 2006]
- W42A (mutant in a loop of the FAD-binding domain, strongly affects the interaction with thioredoxin. Kinetic data); Hordeum vulgare subsp. vulgare [Kirkensgaard 2014]
- W42A/M43A (mutant in a loop of the FAD-binding domain, strongly affects the interaction with thioredoxin); Hordeum vulgare subsp. vulgare [Kirkensgaard 2014]
- Y116F (the mutant protein is not soluble); Rattus norvegicus [Cheng 2009]
- Y116I (the mutation decreases sensitivity to inhibition by cisplatin and lowers catalytic efficiency in reduction of thioredoxin compared to the wild type enzyme); Rattus norvegicus [Cheng 2009]
- Y116I (the mutation decreases sensitivity to inhibition by cisplatin, lowers catalytic efficiency in reduction of thioredoxin, and increases turnover using 5-hydroxy-1,4-naphthoquinone (juglone) as substrate compared to the wild type enzyme); Rattus norvegicus [Cheng 2009]

Subunits:
- intersubunit organisation; Plasmodium falciparum [Krnajski 2000]
- x * 22000, SDS-PAGE; Plasmodium berghei [Kapoor 2011]
- x * 33700, calculated from sequence; Entamoeba histolytica [Arias 2007]
- x * 35000, SDS-PAGE; Triticum aestivum [Serrato 2002]
- x * 36000, SDS-PAGE; Entamoeba histolytica [Arias 2007]
- x * 36500, calculated from amino acid sequence; Solanum lycopersicum [Dai 2011]
- x * 52320, isoform SEP1, calculated from amino acid sequence; Emiliania huxleyi [Araie 2008]
- x * 53200, TrxR-1(cyto), calculation from nucleotide sequence; Drosophila melanogaster [Missirlis 2002]
- x * 54410, calculated from amino acid sequence; Chironomus riparius [Nair 2012]
- x * 55000, SDS-PAGE; Homo sapiens, Rattus norvegicus [Eriksson 2009]
- x * 58000, melanoma metastases, SDS-PAGE; Homo sapiens [Schallreuter 1988]
- x * 59000, isoform SEP1, SDS-PAGE; Emiliania huxleyi [Araie 2008]
- x * 63700, TrxR-1(mito), calculation from nucleotide sequence; Drosophila melanogaster [Missirlis 2002]
- x *34600, calculated; Euglena gracilis [Tamaki 2015]
- x *51800, calculated; Euglena gracilis [Tamaki 2015]
- x *53200, calculated; Euglena gracilis [Tamaki 2015]
- dimer; Plasmodium falciparum, Escherichia coli, Aeropyrum pernix, Saccharolobus solfataricus [Krnajski 2000, Watabe 1999, Jeon 2002, Ruggiero 2005]
- dimer (2 * 32000, SDS-PAGE); Escherichia coli [Russel 1985]
- dimer (2 * 33000, SDS-PAGE); Spinacia oleracea [Florencio 1988]
- dimer (2 * 33500, SDS-PAGE); Allochromatium vinosum [Johnson 1984]
- dimer (2 * 34000, SDS-PAGE); Daucus carota, Cereibacter sphaeroides [Johnson 1987, Clement-Metral 1986]
- dimer (2 * 34000, calculated); Leptospira interrogans serovar Copenhageni, Leptospira biflexa serovar Patoc [Sasoni 2016]
- dimer (2 * 35000, SDS-PAGE); Saccharolobus solfataricus [Ruocco 2004]
- dimer (2 * 35000-35328, SDS-PAGE and amino acid analysis); Arabidopsis thaliana [Jacquot 1994]
- dimer (2 * 35300); Escherichia coli [Lennon 1996]
- dimer (2 * 38000, SDS-PAGE); Saccharomyces cerevisiae [Speranza 1973]
- dimer (2 * 45500, SDS-PAGE); Meleagris gallopavo [Temel 2017]
- dimer (2 * 52000, calculated from amino acid sequence); Arabidopsis thaliana [Perez-Ruiz 2009b]
- dimer (2 * 54800, HeLa cell enzyme, MALDI); Homo sapiens [Gorlatov 1999]
- dimer (2 * 55000); Mus musculus [Biterova 2005]
- dimer (2 * 55000-57000, isoforms TR1 and TR3, SDS-PAGE); Mus musculus, Homo sapiens, Rattus norvegicus [Sun 2001]
- dimer (2 * 56000, SDS-PAGE); Bos taurus [Watabe 1999]
- dimer (2 * 57000, SDS-PAGE); Homo sapiens, Rattus norvegicus [Liu 1997, Tamura 1996, Lu 2006]
- dimer (2 * 58000, SDS-PAGE); Rattus norvegicus, Homo sapiens [Luthman 1982, Lik-Shing Tsang 1981]
- dimer (2 * 60000, SDS-PAGE); Homo sapiens [Oblong 1993]
- dimer (2 * 60700, calculated); Babesia bovis [Regner 2014]
- dimer (2 * 66000, SDS-PAGE); Taenia crassiceps [Rendon 2004]
- dimer (2 * 67000, SDS-PAGE); Haemonchus contortus [Lu 2013]
- dimer (2 * 67000, isoform TR1, SDS-PAGE); Rattus norvegicus, Mus musculus [Sun 2001]
- dimer (2 * 90000, SDS-PAGE); Schistosoma mansoni [Angelucci 2008]
- dimer (FAD-binding domain (residues 10-125 and 251-318) and NADPH-binding domain (residues 126-250)); Mycobacterium tuberculosis [Akif 2005]
- dimer (incubation of the purified enzyme with NADPH (or dithiothreitol) triggers the formation of the dimer); Oryza sativa [Perez-Ruiz 2009a]
- heterodimer (consisting of a highly conserved 13-kDa catalytic subunit, which houses the [Fe4S4] cluster and the adjacent disulfide, and a variable subunit of similar or smaller size, which shows little sequence conservation between species); Synechocystis sp. [Walters 2005]
- homodimer; Rattus norvegicus, Bacillus cereus, Escherichia coli, Homo sapiens [Cassidy 2006, Shoor 2021, Ren 2018]
- homodimer (2 * 000, SDS-PAGE); Deinococcus radiophilus [Seo 2010]
- homodimer (2 * 31000, SDS-PAGE); Thermotoga maritima [Yang 2010b]
- homodimer (2 * 35000, X-ray crystallography); Saccharomyces cerevisiae [Oliveira 2010]
- homodimer (2 * 36000, SDS-PAGE); Pyrococcus horikoshii [Kashima 2003]

Enzyme: EC 1.8.1.9: thioredoxin-disulfide reductase.

References:
[Prongay 1989] Prongay, A.J.; Engelke, D.R.; Williams, C.H. Characterization of two active site mutations of thioredoxin reductase from Escherichia coli [published erratum appears in J Biol Chem 1989 Jul 15;264(20):12113] (1989), J. Biol. Chem., 264, 2656-2664.
[Schallreuter 1988] Schallreuter, K.U.; Wood, J.M. The activity and purification of membrane-associated thioredoxin reductase from human metastatic melanotic melanoma (1988), Biochim. Biophys. Acta, 967, 103-109.
[Florencio 1988] Florencio, F.J.; Yee, B.C.; Johnson, T.C.; Buchanan, B. An NADP/thioredoxin system in leaves: purification and characterization of NADP-thioredoxin reductase and thioredoxin h from spinach (1988), Arch. Biochem. Biophys., 266, 496-507.
[Russel 1985] Russel, M.; Model, P. Direct cloning of the trxB gene that encodes thioredoxin reductase (1985), J. Bacteriol., 163, 238-242.
[Johnson 1987] Johnson, T.C.; Cao, R.Q.; Kung, J.E.; Buchanan, B.B. Thioredoxin and NADP-thioredoxin reductase from cultured carrot cells (1987), Planta, 171, 321-331.
[Clement-Metral 1986] Clement-Metral, J.D.; Höög, J.O.; Holmgren, A. Characterization of the thioredoxin system in the facultative phototroph Rhodobacter sphaeroides Y [published erratum appears in Eur J Biochem 1987 May 4;164(3):713] (1986), Eur. J. Biochem., 161, 119-126.
[Johnson 1984] Johnson, T.C.; Crawford, N.A.; Buchanan, B.B. Thioredoxin system of the photosynthetic anaerobe Chromatium vinosum (1984), J. Bacteriol., 158, 1061-1069.
[Luthman 1982] Luthman, M.; Holmgren, A. Rat liver thioredoxin and thioredoxin reductase: purification and characterization (1982), Biochemistry, 21, 6628-6633.
[Lik-Shing Tsang 1981] Lik-Shing Tsang, M.; Weatherbee, J.A. Thioredoxin, glutaredoxin, and thioredoxin reductase from cultured HeLa cells (1981), Proc. Natl. Acad. Sci. USA, 78, 7478-7482.
[Speranza 1973] Speranza, M.L.; Ronchi, S.; Minchiotti, L. Purification and characterization of yeast thioredoxin reductase (1973), Biochim. Biophys. Acta, 327, 274-281.
[Jacquot 1994] Jacquot, J.P.; Rivera-Madrid, R.; Marinho, P.; Kollarova, M.; Le Marechal, P.; Miginiac-Maslow, M.; Meyer, Y. Arabidopsis thaliana NADPH thioredoxin reductase. cDNA characterization and expression of the recombinant protein in Escherichia coli (1994), J. Mol. Biol., 235, 1357-1363.
[Lennon 1996] Lennon, B.W.; Williams, C.H., Jr. Enzyme-monitored turnover of Escherichia coli thioredoxin reductase: insights for catalysis (1996), Biochemistry, 35, 4704-4712.
[Oblong 1993] Oblong, J.E.; Gasdaska, P.Y.; Sherrill, K.; Powis, G. Purification of human thioredoxin reductase: properties and characterization by absorption and circular dichroism spectroscopy (1993), Biochemistry, 32, 7271-7277.
[Wang 1996] Wang, P.F.; Veine, D.M.; Ahn, S.H.; Williams, C.H., Jr. A stable mixed disulfide between thioredoxin reductase and its substrate, thioredoxin: preparation and characterization (1996), Biochemistry, 35, 4812-4819.
[Serrato 2002] Serrato, A.J.; Perez-Ruiz, J.M.; Cejudo, F.J. Cloning of thioredoxin h reductase and characterization of the thioredoxin reductase-thioredoxin h system from wheat (2002), Biochem. J., 367, 491-497.
[Krnajski 2000] Krnajski, Z.; Gilberger, T.W.; Walter, R.D.; Muller, S. Intersubunit interactions in Plasmodium falciparum thioredoxin reductase (2000), J. Biol. Chem., 275, 40874-40878.
[Liu 1997] Liu, S.Y.; Stadtman, T. Heparin-binding properties of selenium-containing thioredoxin reductase from HeLa cells and human lung adenocarcinoma cells (1997), Proc. Natl. Acad. Sci. USA, 94, 6138-6141.
[Tamura 1996] Tamura, T.; Stadtman, T.C. A new selenoprotein from human lung adenocarcinoma cells: purification, properties, and thioredoxin reductase activity (1996), Proc. Natl. Acad. Sci. USA, 93, 1006-1011.
[Zhong 2000] Zhong, L.; Holmgren, A. Essential role of selenium in the catalytic activities of mammalian thioredoxin reductase revealed by characterization of recombinant enzymes with selenocysteine mutations (2000), J. Biol. Chem., 275, 18121-18128.
[Gilberger 1997] Gilberger, T.W.; Walter, R.D.; Muller, S. Identification and characterization of the functional amino acids at the active site of the large thioredoxin reductase from Plasmodium falciparum (1997), J. Biol. Chem., 272, 29584-29589.
[Sun 2001] Sun, Q.A.; Zappacosta, F.; Factor, V.M.; Wirth, P.J.; Hatfield, D.L.; Gladyshev, V.N. Heterogeneity within animal thioredoxin reductases. Evidence for alternative first exon splicing (2001), J. Biol. Chem., 276, 3106-3114.
[Veine 1998] Veine, D.M.; Mulrooney, S.B.; Wang, P.F.; Williams, C.H., Jr. Formation and properties of mixed disulfides between thioredoxin reductase from Escherichia coli and thioredoxin: evidence that cysteine-138 functions to initiate dithiol-disulfide interchange and to accept the reducing equivalent from reduced flavin (1998), Protein Sci., 7, 1441-1450.
[Gromer 2002] Gromer, S.; Gross, J.H. Methylseleninate is a substrate rather than an inhibitor of mammalian thioredoxin reductase: implications for the antitumor effects of selenium (2002), J. Biol. Chem., 277, 9701-9706.
[Van den Berg 2001] Van den Berg, P.A.W.; Mulrooney, S.B.; Gobets, B.; van Stokkum, I.H.M.; van Hoek, A.; Williams, C.H., Jr.; Visser, A.J.W.G. Exploring the conformational equilibrium of E. coli thioredoxin reductase: characterization of two catalytically important states by ultrafast flavin fluorescence spectroscopy (2001), Protein Sci., 10, 2037-2049.
[Missirlis 2002] Missirlis, F.; Ulschmid, J.K.; Hirosawa-Takamori, M.; Gronke, S.; Schafer, U.; Becker, K.; Phillips, J.P.; Jackle, H. Mitochondrial and cytoplasmic thioredoxin reductase variants encoded by a single Drosophila gene are both essential for viability (2002), J. Biol. Chem., 277, 11521-11526.
[Reynolds 2000] Reynolds, C.M.; Poole, L.B. Attachment of the N-terminal domain of Salmonella typhimurium AhpF to Escherichia coli thioredoxin reductase confers AhpC reductase activity but does not affect thioredoxin reductase activity (2000), Biochemistry, 39, 8859-8869.
[Watabe 1999] Watabe, S.; Makino, Y.; Ogawa, K.; Hiroi, T.; Yamamoto, Y.; Takahashi, S.Y. Mitochondrial thioredoxin reductase in bovine adrenal cortex its purification, properties, nucleotide/amino acid sequences, and identification of selenocysteine (1999), Eur. J. Biochem., 264, 74-84.
[Wang 1998] Wang, P.F.; Marcinkeviciene, J.; Williams, C.H., Jr.; Blanchard, J.S. Thioredoxin Reductase-Thioredoxin Fusion Enzyme from Mycobacterium leprae: Comparison with the Separately Expressed Thioredoxin Reductase (1998), Biochemistry, 37, 16378-16389.
[Gorlatov 1999] Gorlatov, S.N.; Stadtman, T.C. Human selenium-dependent thioredoxin reductase from HeLa cells: properties of forms with differing heparin affinities (1999), Arch. Biochem. Biophys., 369, 133-142.
[Jeon 2002] Jeon, S.J.; Ishikawa, K. Identification and characterization of thioredoxin and thioredoxin reductase from Aeropyrum pernix K1 (2002), Eur. J. Biochem., 269, 5423-5430.
[Jacob 2005] Jacob, J.; Schirmer, R.H.; Gromer, S. The conserved histidine 106 of large thioredoxin reductases is likely to have a structural role but not a base catalyst function (2005), FEBS Lett., 579, 745-748.
[Bauer 2003b] Bauer, H.; Massey, V.; Arscott, L.D.; Schirmer, R.H.; Ballou, D.P.; Williams, C.H., Jr. The mechanism of high Mr thioredoxin reductase from Drosophila melanogaster (2003), J. Biol. Chem., 278, 33020-33028.
[Rendon 2004] Rendon, J.L.; del Arenal, I.P.; Guevara-Flores, A.; Uribe, A.; Plancarte, A.; Mendoza-Hernandez, G. Purification, characterization and kinetic properties of the multifunctional thioredoxin-glutathione reductase from Taenia crassiceps metacestode (cysticerci) (2004), Mol. Biochem. Parasitol., 133, 61-69.
[Akif 2005] Akif, M.; Suhre, K.; Verma, C.; Mande, S.C. Conformational flexibility of Mycobacterium tuberculosis thioredoxin reductase: crystal structure and normal-mode analysis (2005), Acta Crystallogr. Sect. D, D61, 1603-1611.
[Ruggiero 2005] Ruggiero, A.; Ruocco, M.R.; Grimaldi, P.; Arcari, P.; Masullo, M.; Zagari, A.; Vitagliano, L. Crystallization and preliminary X-ray crystallographic analysis of Sulfolobus solfataricus thioredoxin reductase (2005), Acta Crystallogr. Sect. F, 61, 906-909.
[Lacey 2006] Lacey, B.M.; Hondal, R.J. Characterization of mitochondrial thioredoxin reductase from C. elegans (2006), Biochem. Biophys. Res. Commun., 346, 629-636.
[Eckenroth 2006] Eckenroth, B.; Harris, K.; Turanov, A.A.; Gladyshev, V.N.; Raines, R.T.; Hondal, R.J. Semisynthesis and characterization of mammalian thioredoxin reductase (2006), Biochemistry, 45, 5158-5170.
[Lu 2006] Lu, J.; Papp, L.V.; Fang, J.; Rodriguez-Nieto, S.; Zhivotovsky, B.; Holmgren, A. Inhibition of Mammalian thioredoxin reductase by some flavonoids: implications for myricetin and quercetin anticancer activity (2006), Cancer Res., 66, 4410-4418.
[Cassidy 2006] Cassidy, P.B.; Edes, K.; Nelson, C.C.; Parsawar, K.; Fitzpatrick, F.A.; Moos, P.J. Thioredoxin reductase is required for the inactivation of tumor suppressor p53 and for apoptosis induced by endogenous electrophiles (2006), Carcinogenesis, 27, 2538-2549.
[Urig 2006] Urig, S.; Lieske, J.; Fritz-Wolf, K.; Irmler, A.; Becker, K. Truncated mutants of human thioredoxin reductase 1 do not exhibit glutathione reductase activity (2006), FEBS Lett., 580, 3595-3600.
[Johansson 2006] Johansson, L.; Arscott, L.D.; Ballou, D.P.; Williams, C.H.; Arner, E.S. Studies of an active site mutant of the selenoprotein thioredoxin reductase: the Ser-Cys-Cys-Ser motif of the insect orthologue is not sufficient to replace the Cys-Sec dyad in the mammalian enzyme (2006), Free Radic. Biol. Med., 41, 649-656.
[Walters 2005] Walters, E.M.; Garcia-Serres, R.; Jameson, G.N.; Glauser, D.A.; Bourquin, F.; Manieri, W.; Schuermann, P.; Johnson, M.K.; Huynh, B.H. Spectroscopic characterization of site-specific [Fe(4)S(4)] cluster chemistry in ferredoxin:thioredoxin reductase: implications for the catalytic mechanism (2005), J. Am. Chem. Soc., 127, 9612-9624.
[Biterova 2005] Biterova, E.I.; Turanov, A.A.; Gladyshev, V.N.; Barycki, J.J. Crystal structures of oxidized and reduced mitochondrial thioredoxin reductase provide molecular details of the reaction mechanism (2005), Proc. Natl. Acad. Sci. USA, 102, 15018-15023.
[Ruocco 2004] Ruocco, M.R.; Ruggiero, A.; Masullo, L.; Arcari, P.; Masullo, M. A 35 kDa NAD(P)H oxidase previously isolated from the archaeon Sulfolobus solfataricus is instead a thioredoxin reductase. (2004), Biochimie, 86, 883-892.
[Eckenroth 2007a] Eckenroth, B.E.; Rould, M.A.; Hondal, R.J.; Everse, S.J. Structural and biochemical studies reveal differences in the catalytic mechanisms of mammalian and Drosophila melanogaster thioredoxin reductases (2007), Biochemistry, 46, 4694-4705.
[Eckenroth 2007b] Eckenroth, B.E.; Lacey, B.M.; Lothrop, A.P.; Harris, K.M.; Hondal, R.J. Investigation of the C-terminal redox center of high-Mr thioredoxin reductase by protein engineering and semisynthesis (2007), Biochemistry, 46, 9472-9483.
[Arias 2007] Arias, D.G.; Gutierrez, C.E.; Iglesias, A.A.; Guerrero, S.A. Thioredoxin-linked metabolism in Entamoeba histolytica (2007), Free Radic. Biol. Med., 42, 1496-1505.
[Angelucci 2008] Angelucci, F.; Miele, A.E.; Boumis, G.; Dimastrogiovanni, D.; Brunori, M.; Bellelli, A. Glutathione reductase and thioredoxin reductase at the crossroad: the structure of Schistosoma mansoni thioredoxin glutathione reductase (2008), Proteins, 72, 936-945.
[Huang 2008] Huang, H.H.; Arscott, L.D.; Ballou, D.P.; Williams, C.H. Function of Glu-469 in the acid-base catalysis of thioredoxin reductase from Drosophila melanogaster (2008), Biochemistry, 47, 12769-12776.
[Ruggiero 2009] Ruggiero, A.; Masullo, M.; Ruocco, M.R.; Grimaldi, P.; Lanzotti, M.A.; Arcari, P.; Zagari, A.; Vitagliano, L. Structure and stability of a thioredoxin reductase from Sulfolobus solfataricus: a thermostable protein with two functions (2009), Biochim. Biophys. Acta, 1794, 554-562.
[Wang 2009] Wang, Y.; Zhang, X.; Liu, Q.; Ai, C.; Mo, H.; Zeng, J. Expression, purification and molecular structure modeling of thioredoxin (Trx) and thioredoxin reductase (TrxR) from Acidithiobacillus ferrooxidans (2009), Curr. Microbiol., 59, 35-41.
[Perez-Ruiz 2009a] Perez-Ruiz, J.M.; Cejudo, F.J. A proposed reaction mechanism for rice NADPH thioredoxin reductase C, an enzyme with protein disulfide reductase activity (2009), FEBS Lett., 583, 1399-1402.
[Eriksson 2009] Eriksson, S.E.; Prast-Nielsen, S.; Flaberg, E.; Szekely, L.; Arner, E.S. High levels of thioredoxin reductase 1 modulate drug-specific cytotoxic efficacy (2009), Free Radic. Biol. Med., 47, 1661-1671.
[Araie 2008] Araie, H.; Suzuki, I.; Shiraiwa, Y. Identification and characterization of a selenoprotein, thioredoxin reductase, in a unicellular marine haptophyte alga, Emiliania huxleyi (2008), J. Biol. Chem., 283, 35329-35336.
[Cheng 2009] Cheng, Q.; Sandalova, T.; Lindqvist, Y.; Arner, E.S. Crystal structure and catalysis of the selenoprotein thioredoxin reductase 1 (2009), J. Biol. Chem., 284, 3998-4008.
[Perez-Ruiz 2009b] Perez-Ruiz, J.M.; Gonzalez, M.; Spinola, M.C.; Sandalio, L.M.; Cejudo, F.J. The quaternary structure of NADPH thioredoxin reductase C is redox-sensitive (2009), Mol. Plant, 2, 457-467.
[Kapoor 2011] Kapoor, G.; Banyal, H. Purification and characterization of Plasmodium berghei thioredoxin reductase (2011), Asian-australas. J. Anim. Sci., 5, 145-152.
[Oliveira 2010] Oliveira, M.A.; Discola, K.F.; Alves, S.V.; Medrano, F.J.; Guimaraes, B.G.; Netto, L.E. Insights into the specificity of thioredoxin reductase-thioredoxin interactions. A structural and functional investigation of the yeast thioredoxin system (2010), Biochemistry, 49, 3317-3326.
[Dai 2011] Dai, C.; Wang, M.H. Isolation and characterization of thioredoxin and NADPH-dependent thioredoxin reductase from tomato (Solanum lycopersicum) (2011), BMB Rep., 44, 692-697.
[Nair 2012] Nair, P.M.; Choi, J. Characterization and transcriptional regulation of thioredoxin reductase 1 on exposure to oxidative stress inducing environmental pollutants in Chironomus riparius (2012), Comp. Biochem. Physiol. B, 161, 134-139.
[Yang 2010b] Yang, X.; Ma, K. Characterization of a thioredoxin-thioredoxin reductase system from the hyperthermophilic bacterium Thermotoga maritima (2010), J. Bacteriol., 192, 1370-1376.
[Seo 2010] Seo, H.J.; Lee, Y.N. Characterization of Deinococcus radiophilus thioredoxin reductase active with both NADH and NADPH (2010), J. Microbiol., 48, 637-643.
[Qin 2015] Qin, H.; Liang, W.; Xu, Z.; Ye, F.; Li, X.; Zhong, L. Mechanistic insights into the inhibitory effects of palmitoylation on cytosolic thioredoxin reductase and thioredoxin (2015), Biochimie, 110, 25-35 .
[Regner 2014] Regner, E.L.; Thompson, C.S.; Iglesias, A.A.; Guerrero, S.A.; Arias, D.G. Biochemical characterization of thioredoxin reductase from Babesia bovis (2014), Biochimie, 99, 44-53 .
[Lu 2013] Lu, J.; Vlamis-Gardikas, A.; Kandasamy, K.; Zhao, R.; Gustafsson, T.; Engstrand, L.; Hoffner, S.; Engman, L.; Holmgren, A. Inhibition of bacterial thioredoxin reductase An antibiotic mechanism targeting bacteria lacking glutathione (2013), FASEB J., 27, 1394-1403 .
[Sasoni 2016] Sasoni, N.; Iglesias, A.A.; Guerrero, S.A.; Arias, D.G. Functional thioredoxin reductase from pathogenic and free-living Leptospira spp. (2016), Free Radic. Biol. Med., 97, 1-13 .
[Perez-Ruiz 2014] Perez-Ruiz, J.; Guinea, M.; Puerto-Galan, L.; Cejudo, F. NADPH thioredoxin reductase C is involved in redox regulation of the Mg-chelatase I subunit in Arabidopsis thaliana chloroplasts (2014), Mol. Plant, 7, 1252-1255 .
[Tamaki 2015] Tamaki, S.; Maruta, T.; Sawa, Y.; Shigeoka, S.; Ishikawa, T. Biochemical and physiological analyses of NADPH-dependent thioredoxin reductase isozymes in Euglena gracilis (2015), Plant Sci., 236, 29-36 .
[Kirkensgaard 2014] Kirkensgaard, K.; Hagglund, P.; Shahpiri, A.; Finnie, C.; Henriksen, A.; Svensson, B. A novel twist on molecular interactions between thioredoxin and nicotinamide adenine dinucleotide phosphate-dependent thioredoxin reductase (2014), Proteins, 82, 607-619 .
[Temel 2017] Temel, Y.; Kufrevioglu, Ã.; Ciftci, M. Investigation of the effects of purification and characterization of turkey (Meleagris gallopavo) liver mitochondrial thioredoxin reductase enzyme and some metal ions on enzyme activity (2017), Turk. J. Chem., 41, 48-60 .
[Kashima 2003] Kashima, Y.; Ishikawa, K. A hyperthermostable novel protein-disulfide oxidoreductase is reduced by thioredoxin reductase from hyperthermophilic archaeon Pyrococcus horikoshii (2003), Arch. Biochem. Biophys., 418, 179-185 .
[Shoor 2021] Shoor, M.; Gudim, I.; Hersleth, H.P.; Hammerstad, M. Thioredoxin reductase from Bacillus cereus exhibits distinct reduction and NADPH-binding properties (2021), FEBS open bio, 11, 3019-3031 .
[Ren 2018] Ren, X.; Zou, L.; Lu, J.; Holmgren, A. Selenocysteine in mammalian thioredoxin reductase and application of ebselen as a therapeutic (2018), Free Radic. Biol. Med., 127, 238-247 .
[Mikheyeva 2019] Mikheyeva, I.; Thomas, J.; Kolar, S.; Corvaglia, A.; Gaia, N.; Leo, S.; Francois, P.; Liu, G.; Rawat, M.; Cheung, A. YpdA, a putative bacillithiol disulfide reductase, contributes to cellular redox homeostasis and virulence in Staphylococcus aureus (2019), Mol. Microbiol., 111, 1039-1056 .